RHEA:82467: tryptophan 5-brominase (NADPH)

Enzyme classification: EC 1.14.19.82, tryptophan 5-brominase (NADPH)
Equation: 5-bromo-L-tryptophan + bromide + NADPH + O2 + 2 H(+) = 5,7-dibromo-L-tryptophan + NADP(+) + 2 H2O
Left side:
- 5-bromo-L-tryptophan [5-bromo-L-tryptophan zwitterion]: CHEBI:232362; formula C11H11BrN2O2, charge 0; SMILES [NH3+][C@@H](Cc1c[nH]c2ccc(Br)cc12)C(=O)[O-]
- bromide: CHEBI:15858; formula Br, charge -1; SMILES [Br-]
- NADPH [NADPH(4−)]: CHEBI:57783; formula C21H26N7O17P3, charge -4; SMILES NC(=O)C1=CN([C@@H]2O[C@H](COP(=O)([O-])OP(=O)([O-])OC[C@H]3O[C@@H](n4cnc5c(N)ncnc54)[C@H](OP(=O)([O-])[O-])[C@@H]3O)[C@@H](O)[C@H]2O)C=CC1
- O2 [dioxygen]: CHEBI:15379; formula O2, charge 0; SMILES O=O
- 2 x H(+) [hydron]: CHEBI:15378; formula H, charge 1; SMILES [H+]
Right side:
- 5,7-dibromo-L-tryptophan [5,7-dibromo-L-tryptophan zwitterion]: CHEBI:231978; formula C11H10Br2N2O2, charge 0; SMILES [NH3+][C@@H](Cc1c[nH]c2c(Br)cc(Br)cc12)C(=O)[O-]
- NADP(+) [NADP(3−)]: CHEBI:58349; formula C21H25N7O17P3, charge -3; SMILES NC(=O)c1ccc[n+]([C@@H]2O[C@H](COP(=O)([O-])OP(=O)([O-])OC[C@H]3O[C@@H](n4cnc5c(N)ncnc54)[C@H](OP(=O)([O-])[O-])[C@@H]3O)[C@@H](O)[C@H]2O)c1
- 2 x H2O [water]: CHEBI:15377; formula H2O, charge 0; SMILES O
Reaction SMILES (left to right): [NH3+][C@@H](CC1=CNC2=C1C=C(Br)C=C2)C(=O)[O-].[Br-].NC(=O)C1=CN([C@@H]2O[C@H](COP(=O)([O-])OP(=O)([O-])OC[C@H]3O[C@@H](N4C=NC5=C4N=CN=C5N)[C@H](OP(=O)([O-])[O-])[C@@H]3O)[C@@H](O)[C@H]2O)C=CC1.O=O.[H+].[H+]>>[NH3+][C@@H](CC1=CNC2=C1C=C(Br)C=C2Br)C(=O)[O-].NC(=O)C1=CC=C[N+]([C@@H]2O[C@H](COP(=O)([O-])OP(=O)([O-])OC[C@H]3O[C@@H](N4C=NC5=C4N=CN=C5N)[C@H](OP(=O)([O-])[O-])[C@@H]3O)[C@@H](O)[C@H]2O)=C1.[H]O[H].[H]O[H]
Status: approved, chemically balanced.
Cross-references: MetaCyc RXN-25325

Enzymes curated in Swiss-Prot (1 proteins, 1 organisms):
- Aetokthonos hydrillicola (strain Thurmond2011): aetF, Tryptophan 5/7-brominase (A0A861B9Z9; physiological direction left-to-right; experimental; PMID:35142504, PMID:36282507, PMID:38216020)

Literature: PMID:39308083, PMID:39939147, PMID:36282507, PMID:38216020, PMID:35142504, PMID:37314407
